Target: EMILIN1
Organism: Homo sapiens
Identifier: Q9Y6C2
Protein name: EMILIN-1

Regulation collected from pathway and interaction resources:
1. Binding partners, no direction known: EMILIN1 [HINT, HPRD, IntAct, Lit-BM-17; PMID 10821830, 19023665, 25416956]; ITGB1 [DOMINO, SPIKE; PMID 12456677]; MTMR9 [HPRD, IntAct, SPIKE; PMID 16189514, 19447967, 21516116, 25416956, 29892012, 31515488]; NMI [HPRD, IntAct, SPIKE; PMID 16189514, 25416956]; TAX1BP1 [HINT, IntAct; PMID 33961781, 25416956]

Intercellular roles and location: ecm, extracellular, intracellular, ligand regulator, secreted